Pathway: (R)-pantothenate biosynthesis
Organism: Polynucleobacter necessarius subsp. necessarius (strain STIR1)

Class: Cofactor biosynthesis

Sub-pathway: (R)-pantothenate from (R)-pantoate and beta-alanine
Step 1 of 1: Pantothenate synthetase, gene panC (Pnec_1212), UniProt B1XVH8, EC 6.3.2.1
  (R)-pantoate + beta-alanine + ATP = (R)-pantothenate + AMP + diphosphate + H(+) [RHEA:10912]
  Location: Cytoplasm
  Function: Catalyzes the condensation of pantoate with beta-alanine in an ATP-dependent reaction via a pantoyl-adenylate intermediate.
  Evidence for the pathway: by sequence model
